L-methionine biosynthesis via salvage pathway in Escherichia coli (strain SMS-3-5 / SECEC)

Class: Amino-acid biosynthesis

Sub-pathway: S-methyl-5-thio-alpha-D-ribose 1-phosphate from S-methyl-5'-thioadenosine (hydrolase route)
Step 1 of 2: 5'-methylthioadenosine/S-adenosylhomocysteine nucleosidase, gene mtnN (EcSMS35_0171), UniProt B1LGW2, EC 3.2.2.9
  S-adenosyl-L-homocysteine + H2O = S-(5-deoxy-D-ribos-5-yl)-L-homocysteine + adenine [RHEA:17805]
  S-methyl-5'-thioadenosine + H2O = 5-(methylsulfanyl)-D-ribose + adenine [RHEA:13617]
  5'-deoxyadenosine + H2O => 5-deoxy-D-ribose + adenine [RHEA:29859]
  Function: Catalyzes the irreversible cleavage of the glycosidic bond in both 5'-methylthioadenosine (MTA) and S-adenosylhomocysteine (SAH/AdoHcy) to adenine and the corresponding thioribose, 5'-methylthioribose and S-ribosylhomocysteine, respectively. Also cleaves 5'-deoxyadenosine, a toxic by-product of radical S-adenosylmethionine (SAM) enzymes, into 5-deoxyribose and adenine. Thus, is required for in vivo function of the radical SAM enzymes biotin synthase and lipoic acid synthase, that are inhibited by 5'-deoxyadenosine accumulation.
  Evidence for the pathway: by sequence model
